Organism: Methylibium petroleiphilum (strain ATCC BAA-1232 / LMG 22953 / PM1)

Sub-pathway: 5-aminolevulinate from L-glutamyl-tRNA(Glu)
Step 1 of 2: Glutamyl-tRNA reductase, gene hemA (Mpe_A0524), UniProt A2SD47, EC 1.2.1.70
  (S)-4-amino-5-oxopentanoate + tRNA(Glu) + NADP(+) = L-glutamyl-tRNA(Glu) + NADPH + H(+) [RHEA:12344]
  Evidence for the pathway: by sequence model
Step 2 of 2: Glutamate-1-semialdehyde 2,1-aminomutase, gene hemL (Mpe_A3193), UniProt A2SKQ7, EC 5.4.3.8
  (S)-4-amino-5-oxopentanoate = 5-aminolevulinate [RHEA:14265]
  Cofactors: pyridoxal 5'-phosphate
  Location: Cytoplasm
  Evidence for the pathway: by sequence model

Sub-pathway: coproporphyrinogen-III from 5-aminolevulinate
Step 4 of 4: Uroporphyrinogen decarboxylase, gene hemE (Mpe_A0134), UniProt A2SC07, EC 4.1.1.37
  uroporphyrinogen III + 4 H(+) = coproporphyrinogen III + 4 CO2 [RHEA:19865]
  Location: Cytoplasm
  Function: Catalyzes the decarboxylation of four acetate groups of uroporphyrinogen-III to yield coproporphyrinogen-III.
  Evidence for the pathway: by sequence model

Pathway: protoporphyrin-IX biosynthesis (porphyrin-containing compound metabolism) in Methylibium petroleiphilum (strain ATCC BAA-1232 / LMG 22953 / PM1).
